One subsystem of Escherichia_coli_MG1655_HMOs (BioModels MODEL2405300001), a genome-scale metabolic model of Escherichia coli: 22 reactions and 34 genes.
The model assigns no subsystems; reactions are grouped by the KEGG pathway of their KEGG reaction, so a group may be only a fragment of its pathway.

- Acetate + ATP ⇌ Acetyl phosphate + ADP in the cytosol. Acetate kinase (EC 2.7.2.1, 2.7.2.15), encoded by NP_416363.1 or NP_416799.1 or NP_417585.2. Rhea 11352, 11353; KEGG R00315; MetaNetX MNXR95269.
- Acetyl-CoA + Phosphate ⇌ Acetyl phosphate + CoA in the cytosol. Phosphotransacetylase (EC 2.3.1.8), encoded by NP_416800.1 or NP_416953.1. Rhea 19521, 19522; KEGG R00230; MetaNetX MNXR103319.
- Acetate + ATP + CoA → Acetyl-CoA + AMP + Diphosphate in the cytosol. Acetyl-CoA synthetase (EC 6.2.1.1), encoded by NP_418493.1. Rhea 23176, 23177; KEGG R00235; MetaNetX MNXR95413.
- Formaldehyde + H2O + NAD+ → Formate + 2 H+ + NADH in the cytosol. Aldehyde dehydrogenase  formaldehyde  NAD (EC 1.2.1.46), encoded by NP_415141.1. Rhea 16425, 16426; KEGG R00604; MetaNetX MNXR95732.
- Formate + NAD+ → CO2 + NADH in the cytosol. Formate dehydrogenase (EC 1.2.1.2), encoded by NP_416018.1 or NP_418327.1 or NP_418331.1. Rhea 15985, 15986; KEGG R00519; MetaNetX MNXR99475.
- ATP + Dihydroxyacetone → ADP + Dihydroxyacetone phosphate + H+ in the cytosol. Dihydroxyacetone kinase (EC 2.7.1.29), encoded by NP_418715.2. Rhea 15773, 15774; KEGG R01011; MetaNetX MNXR97361.
- D-Fructose 1,6-bisphosphate ⇌ Dihydroxyacetone phosphate + Glyceraldehyde 3-phosphate in the cytosol. Fructose-bisphosphate aldolase (EC 4.1.2.13), encoded by NP_416287.1 or NP_416600.4 or NP_417400.1. Rhea 14729, 14730; KEGG R01068; MetaNetX MNXR99459.
- H+ + Hydroxypyruvate + NADH → (R)-Glycerate + NAD+ in the cytosol. Hydroxypyruvate reductase (NADH) (EC 1.1.1.26, 1.1.1.29, 1.1.1.81), encoded by NP_415551.2 or NP_418009.2. Rhea 17905, 17906; KEGG R01388; MetaNetX MNXR100325.
- ATP + (R)-Glycerate → D-Glycerate 2-phosphate + ADP + H+ in the cytosol. Glycerate kinase (EC 2.7.1.165, 2.7.1.31), encoded by NP_417593.4. Rhea 27377, 27378; KEGG R08572; MetaNetX MNXR100329.
- D-Glycerate 2-phosphate ⇌ H2O + Phosphoenolpyruvate in the cytosol. Enolase (EC 4.2.1.11), encoded by NP_417259.1. Rhea 10164, 10165; KEGG R00658; MetaNetX MNXR97932.
- CO2 + H2O + Phosphoenolpyruvate → H+ + Oxaloacetate + Phosphate in the cytosol. Phosphoenolpyruvate carboxylase (EC 4.1.1.31), encoded by NP_418391.1. Rhea 23072, 23073; KEGG R00345; MetaNetX MNXR103096.
- L-Malate + NAD+ ⇌ H+ + NADH + Oxaloacetate in the cytosol. Malate dehydrogenase (EC 1.1.1.299, 1.1.1.37), encoded by NP_417241.1 or NP_417703.1. Rhea 21432, 21433; KEGG R00342; MetaNetX MNXR101439.
- D-Glycerate 2-phosphate ⇌ 3-Phospho-D-glycerate in the cytosol. Phosphoglycerate mutase (EC 5.4.2.1, 5.4.2.11, 5.4.2.12), encoded by NP_415276.1 or NP_418069.1 or NP_418812.1. Rhea 15901, 15902; KEGG R01518; MetaNetX MNXR102547.
- 3-Phospho-D-glycerate + NAD+ → 3-Phosphohydroxypyruvate + H+ + NADH in the cytosol. Phosphoglycerate dehydrogenase (EC 1.1.1.95), encoded by NP_417388.1. Rhea 12641, 12642; KEGG R01513; MetaNetX MNXR102527.
- 3-Phosphohydroxypyruvate + L-Glutamate → 2-Oxoglutarate + O-Phospho-L-serine in the cytosol. Phosphoserine transaminase (EC 2.6.1.52), encoded by NP_415427.1. Rhea 14329, 14330; KEGG R04173; MetaNetX MNXR103225.
- H2O + O-Phospho-L-serine → Phosphate + L-Serine in the cytosol. Phosphoserine phosphatase (L-serine) (EC 3.1.3.3), encoded by NP_418805.1. Rhea 21208, 21209; KEGG R00582; MetaNetX MNXR103260.
- L-Serine + 5,6,7,8-Tetrahydrofolate ⇌ Glycine + H2O + 5,10-Methylenetetrahydrofolate in the cytosol. Glycine hydroxymethyltransferase, reversible (EC 2.1.2.1), encoded by NP_417046.1. Rhea 15481, 15482; KEGG R00945; MetaNetX MNXR100142.
- ATP + H2O + Pyruvate → AMP + 2 H+ + Phosphoenolpyruvate + Phosphate in the cytosol. Phosphoenolpyruvate synthase (EC 2.7.9.2), encoded by NP_416217.1. Rhea 11364, 11365; KEGG R00199; MetaNetX MNXR103140.
- H2O + O-Phospho-L-serine → Phosphate + L-Serine in the periplasm. Phospho-L-serine phosphatase (periplasmic) (EC 3.1.3.3), encoded by NP_414917.2 or NP_418479.1. Rhea 21208, 21209; KEGG R00582; MetaNetX MNXR103260.
- Hydroxymethylglutathione + NAD+ ⇌ S-Formylglutathione + H+ + NADH in the cytosol. Formaldehyde dehydrogenase (EC 1.1.1.284), encoded by NP_414890.1. Rhea 19985, 19986; KEGG R06983; MetaNetX MNXR99237.
- S-Formylglutathione + H2O → Formate + Reduced glutathione + H+ in the cytosol. S-Formylglutathione hydralase (EC 3.1.2.12), encoded by NP_414889.1 or NP_416659.1. Rhea 14961, 14962; KEGG R00527; MetaNetX MNXR104357.
- Formaldehyde + Reduced glutathione ⇌ Hydroxymethylglutathione in the cytosol. Formaldehyde glutathione ligase (spontaneous) (EC 4.4.1.22), spontaneous (no gene). Rhea 22488, 22489; KEGG R06982; MetaNetX MNXR99239.

Subsystem: Methane metabolism